A KEGG ortholog group

[Diseases]
* Roifman-Chitayat syndrome (H02585)

[Functional classification]
* KEGG Orthology (KO) > Brite Hierarchies > Protein families: genetic information processing > Chromosome and associated proteins
* Chromosome and associated proteins > Eukaryotic type > Centromeric chromatin formation proteins > SAC (spindle assembly checkpoint) factors > Others

The ortholog described above: small kinetochore-associated protein
KEGG ortholog K26097
Symbol: KNSTRN, SKAP

[Genes in model organisms]
* Homo sapiens (human): KNSTRN
* Mus musculus (house mouse): Knstrn
* Rattus norvegicus (rat): Knstrn
* Danio rerio (zebrafish): knstrn

[Cross-references]
* GO: 0051010

[References]
* Fang L et al. SKAP associates with kinetochores and promotes the metaphase-to-anaphase transition. Cell Cycle 8:2819-27 (2009) doi:10.4161/cc.8.17.9514
